MNXR161649: Phospholipid: diacylglycerol acyltransferase (14:0/20:5(5Z,8Z,11Z,14Z,17Z)/18:3(6Z,9Z,12Z))

Reaction: 1,2-Diacyl-sn-glycerol(14:0/20:5(5Z,8Z,11Z,14Z,17Z)) + Phosphatidylcholine(18:1(9Z)/18:3(6Z,9Z,12Z)) = 1-18:1(9Z)-2-lysophosphatidylcholine + Triacylglycerol (14:0/20:5(5Z,8Z,11Z,14Z,17Z)/18:3(6Z,9Z,12Z))
Not balanced or not checked.
Compounds:
- 1,2-Diacyl-sn-glycerol(14:0/20:5(5Z,8Z,11Z,14Z,17Z)) (MNXM1091508; biggM:12dgr140205n3)
- Phosphatidylcholine(18:1(9Z)/18:3(6Z,9Z,12Z)) (MNXM1093768; biggM:pc1819Z183n6)
- 1-18:1(9Z)-2-lysophosphatidylcholine (MNXM1091652; biggM:1agpc181)
- Triacylglycerol (14:0/20:5(5Z,8Z,11Z,14Z,17Z)/18:3(6Z,9Z,12Z)) (MNXM1094167; biggM:tag140205n3183n6)

The same reaction in each source database:
- BiGG PLDAGAT_MYRS_EPA_GLNA_PC_6_c (Phospholipid: diacylglycerol acyltransferase (14:0/20:5(5Z,8Z,11Z,14Z,17Z)/18:3(6Z,9Z,12Z))): 1-18:1(9Z)-2-lysophosphatidylcholine + Triacylglycerol (14:0/20:5(5Z,8Z,11Z,14Z,17Z)/18:3(6Z,9Z,12Z)) = 1,2-Diacyl-sn-glycerol(14:0/20:5(5Z,8Z,11Z,14Z,17Z)) + Phosphatidylcholine(18:1(9Z)/18:3(6Z,9Z,12Z))
